EC 6.2.1.12: 4-coumarate-CoA ligase (BRENDA) (part 7 of 7)
Reaction: ATP + 4-coumarate + CoA = AMP + diphosphate + 4-coumaroyl-CoA

Cloning (continued):
- insertion of phenylalanine ammonia lyase from the red yeast Rhodosporidium toruloides, 4-coumarate:coenzyme A ligase from the plant Arabidopsis thaliana, and chalcone synthase from the plant Hypericum androsaemum into a yeast expression vector. Each gene is under the control of its own galactose-inducible promoter. Yeast harboring this vector produces naringenin and pinocembrin through the phenylpropanoid pathway, as well as four by-products, two of which are identified as phloretin and 2',4',6'-trihydroxydihydrochalcone through a sequential side reaction; Arabidopsis thaliana [Jiang 2005]
- isozyme Os4Cl1, DNA and amino acid sequence determination and analysis, phylogenetic analysis, expression of GST-tagged enzyme in Escherichia coli strain BL21; Oryza sativa [Sun 2013]
- isozyme Os4Cl2, DNA and amino acid sequence determination and analysis, phylogenetic analysis, expression of GST-tagged enzyme in Escherichia coli strain BL21; Oryza sativa [Sun 2013]
- isozyme Os4Cl3, DNA and amino acid sequence determination and analysis, phylogenetic analysis, expression of GST-tagged enzyme in Escherichia coli strain BL21; Oryza sativa [Sun 2013]
- isozyme Os4Cl4, DNA and amino acid sequence determination and analysis, phylogenetic analysis, expression of GST-tagged enzyme in Escherichia coli strain BL21; Oryza sativa [Sun 2013]
- isozyme Os4Cl5, DNA and amino acid sequence determination and analysis, phylogenetic analysis, expression of GST-tagged enzyme in Escherichia coli strain BL21; Oryza sativa [Sun 2013]
- nucleotide sequence of cDNA; Arabidopsis thaliana [Lee 1995]
- overexpression in Escherichia coli; Acetobacterium woodii [Hess 2011]
- transgenic Arabidopsis plants containing the At4CL1 or At4CL2 promoter fused to the beta-glucuronidase reporter gene show developmentally regulated GUS expression in the xylem tissues of the root and shoot, identification of regulatory genes involved in the developmental regulation of At4CL, overview; Arabidopsis thaliana [Soltani 2006a]
- two distinct 4CL genes, highly homologous for several hundred base pairs; Petroselinum crispum [Douglas 1987]

Purification:
- expression of His-tagged wild-type and mutant enzymes in Escherichia coli; Solanum lycopersicum [Alberstein 2012]
- His Trap column chromatography; Oryza sativa Japonica Group, Petroselinum crispum, Plagiochasma appendiculatum [Zang 2019]
- His-Bind purification kit; Pinus taeda [Chen 2014]
- metal ion column chromatography and gel filtration; Nicotiana tabacum [Li 2015b]
- native and recombinant enzymes; Populus trichocarpa x Populus deltoides [Allina 1998]
- Ni-chelate column chromatography, and Superdex 200 gel filtration; Arabidopsis thaliana [Mori 2021]
- Ni-NTA column chromatography; Physcomitrium patens, Peucedanum praeruptorum [Silber 2008, Liu 2017]
- partial; Glycine max, Forsythia suspensa, Polyporus hispidus, Petroselinum crispum [Lindl 1973, Gross 1974, Knobloch 1975, Vance 1975, Knobloch 1977]
- recombinant enzyme; Arabidopsis thaliana [Pietrowska-Borek 2003, Schneider 2003]
- recombinant enzyme 6.3fold from Escherichia coli strain JM105 by a multistep process involving anion exchange chromatography and gel filtration; Nicotiana tabacum [Yun 2006]
- recombinant enzyme from Escherichia coli strain BL21 to near homogeneity; Oryza sativa [Lee 2007]
- recombinant enzyme from Escherichia coli strain JM105 by a multistep process involving anion exchange chromatography and gel filtration; Nicotiana tabacum [Yun 2007]
- recombinant enzyme using His-tag; Arabidopsis thaliana [Stuible 2000]
- recombinant GST-tagged enzyme from Escherichia coli strain BL21 by affinity chromatography and removal of the GST-tag; Oryza sativa [Sun 2013]
- recombinant protein using His-tag; Glycine max, Pinus taeda, Populus tremuloides [Lindermayr 2002, Lindermayr 2003, Harding 2002]
- Sephadex G-25 gel filtration; Ruta graveolens [Endler 2008]
- using His-tag; Arabidopsis thaliana [Ehlting 2001]

Application:
- biofuel production (enzyme silencing can be used to improve lignocellulosic raw material for biofuel production); Populus tremuloides [Lavhale 2018]
- biotechnology (viability of a flavonoid network to utilize acrylic acid analogues and describe the combinatorial mutasynthesis of novel unnatural flavonoids using recombinant Saccharomyces cerevisiae, overview); Saccharomyces cerevisiae [Chemler 2007]
- drug development (the enzyme is a target for developing effective plant growth inhibitors, overview); Nicotiana tabacum [Yun 2006, Yun 2007]
- synthesis (a de novo pathway for the production of raspberry ketone is assembled using four heterologous genes, encoding phenylalanine/tyrosine ammonia lyase, cinnamate-4-hydroxlase, coumarate-CoA ligase and benzalacetone synthase, in an industrial strain of Saccharomyces cerevisiae. It is possible to produce sensorially-relevant quantities of raspberry ketone in the industrial heterologous host); Petroselinum crispum [Lee 2016]
- synthesis (a heterologous pathway to produce raspberry ketone from p-coumaric acid, including 4-coumarate:CoA ligase (4CL), benzalacetone synthase (BAS), and raspberry ketone/zingerone synthase (RZS1) from plants, is assembled in Escherichia coli. Raspberry ketone is an important ingredient in the flavor and fragrance industries. Engineered strain CZ-8 which cooverexpresses At4CL1, RpBAS, and RiRZS1 achieves levels of 90.97 mg/l of raspberry ketone); Arabidopsis thaliana [Wang 2019]
- synthesis (crude aspen CoA ligase can be effectively and economically used to synthesize caffeoyl CoA); Populus sp. [Meng 1997]
- synthesis (heterologous expression of biosynthetic genes encoding 4-coumarate:coenzyme A ligase and tyramine N-hydroxycinnamoyltransferase cloned from Arabidopsis thaliana and pepper, respectively. Simultaneous supplementation of substrates to the recombinant Escherichia coli results in the secretion of multiple tyramine derivatives into the medium at high yield: 4-coumaroyltyramine at 189 mg/l, feruloyltyramine at 135 mg/l, caffeoyltyramine at 40 mg/l. The recombinant Escherichia coli also produces, albeit at low concentration, a range of dopamine derivatives such as feruloyldopamine); Arabidopsis thaliana [Kang 2009]
- synthesis (viability of a flavonoid network to utilize acrylic acid analogues and describe the combinatorial mutasynthesis of novel unnatural flavonoids using recombinant Saccharomyces cerevisiae, overview); Saccharomyces cerevisiae [Chemler 2007]

Names used:
- 4-CL; Fragaria x ananassa [Cao 2010]
- 4-coumarate CoA ligase; Plagiochasma appendiculatum [Gao 2015]
- 4-coumarate coenzyme A ligase; Oryza sativa, Angelica sinensis [Lee 2007, Wen 2015]
- 4-coumarate-CoA ligase; Robinia pseudoacacia, Arabidopsis thaliana, Populus euphratica, Populus tremuloides, Oryza sativa Japonica Group, Physcomitrium patens [Lavhale 2018]
- 4-coumarate/coenzyme A ligase; Fragaria x ananassa, Populus tomentosa [Cao 2010, Rao 2015]
- 4-coumarate: CoA ligase; Lithospermum erythrorhizon, Ocimum tenuiflorum, Ocimum basilicum, Agastache rugosa, Arabidopsis thaliana [Katsuyama 2008, Rastogi 2013, Mori 2021]
- 4-coumarate: coenzyme A ligase; Rhaphiolepis bibas, Pueraria montana var. lobata, Hibiscus cannabinus, Peucedanum praeruptorum, Populus tremula, Plagiochasma appendiculatum [Shan 2008, Li 2014, Chowdhury 2013, Liu 2017, Kovalitskaya 2016, Gao 2015]
- 4-coumarate:CoA ligase; Nicotiana tabacum, Arabidopsis thaliana, Physcomitrium patens, Lonicera japonica, Sorbus aucuparia, Ocimum tenuiflorum, Ocimum basilicum, Solanum lycopersicum, Pinus taeda, Robinia pseudoacacia, Populus euphratica, Populus tremuloides, Oryza sativa Japonica Group [Beekwilder 2006, Soltani 2006a, Yun 2006, Yun 2007, Soltani 2006b, Kienow 2008, Silber 2008, Yuan 2014, Gaid 2011, Rastogi 2013, Alberstein 2012, Chen 2014, Li 2015a, Li 2015b, Lavhale 2018]
- 4-coumarate:CoA-ligase; Ruta graveolens [Endler 2008]
- 4-coumarate:coenzyme A (CoA) ligase; Robinia pseudoacacia [Hamada 2004]
- 4-Coumarate:coenzyme A ligase; Nicotiana tabacum, Oryza sativa, Vitis vinifera, Arabidopsis thaliana [Beekwilder 2006, Lee 2007, Chen 2006, Kang 2009, Sun 2013, Gui 2011]
- 4-coumarate:coenzyme-A ligase-1; Arabidopsis thaliana [Sanchez 2006]
- 4-coumaroyl CoA ligase; Scutellaria baicalensis [Kim 2014]
- 4-coumaroyl coenzyme A ligase; Scutellaria baicalensis [Kim 2014]
- 4-coumaroyl-CoA ligase; Arabidopsis thaliana [Guo 2017]
- 4-coumaroyl:CoA ligase; Saccharomyces cerevisiae [Chemler 2007]
- 4-coumaryl-CoA ligase; Petroselinum crispum, Oryza sativa Japonica Group, Plagiochasma appendiculatum [Zang 2019]
- 4CL; Robinia pseudoacacia, Cocos nucifera, Larix gmelinii, Larix kaempferi, Larix sukaczewii, Larix sibirica, Larix cajanderi, Larix kamtschatica, Lithospermum erythrorhizon, Ruta graveolens, Pinus radiata, Rhaphiolepis bibas, Arabidopsis thaliana, Camellia sinensis, Oryza sativa, Ocimum tenuiflorum, Ocimum basilicum, Solanum lycopersicum, Hibiscus cannabinus, Angelica sinensis, Scutellaria baicalensis [Hamada 2004, Chakraborty 2008, Khatab 2008, Katsuyama 2008, Endler 2008, Wagner 2009, Shan 2008, Kang 2009, Rani 2009, Sun 2013, Rastogi 2013, Alberstein 2012, Chowdhury 2013, Gui 2011, Wen 2015, Guo 2017, Kim 2014]
- 4CL-A1 (isozyme); Larix gmelinii, Larix kaempferi, Larix sukaczewii, Larix sibirica, Larix cajanderi, Larix kamtschatica [Khatab 2008]
- 4CL-A2 (isozyme); Larix gmelinii, Larix kaempferi, Larix sukaczewii, Larix sibirica, Larix cajanderi, Larix kamtschatica [Khatab 2008]
- 4CL-B (isozyme); Larix gmelinii, Larix kaempferi, Larix sukaczewii, Larix sibirica, Larix cajanderi, Larix kamtschatica [Khatab 2008]
- 4CL1; Populus tremula, Plagiochasma appendiculatum [Kovalitskaya 2016, Gao 2015]
- 4CL1 (isoform); Peucedanum praeruptorum, Pinus taeda, Populus tomentosa, Arabidopsis thaliana, Petroselinum crispum, Plagiochasma appendiculatum, Robinia pseudoacacia, Oryza sativa Japonica Group, Physcomitrium patens, Populus tremuloides [Liu 2017, Chen 2014, Rao 2015, Li 2015a, Zang 2019, Lavhale 2018]
- 4CL1 (isozyme); Physcomitrium patens, Ruta graveolens [Silber 2008, Endler 2008]
- 4CL10 (isoform); Peucedanum praeruptorum, Populus euphratica [Liu 2017, Lavhale 2018]
- 4CL11 (isoform); Populus euphratica [Lavhale 2018]
- 4CL12 (isoform); Populus euphratica [Lavhale 2018]
- 4CL2; Arabidopsis thaliana [Kienow 2008, Mori 2021]
- 4CL2 (isoform); Populus tomentosa, Arabidopsis thaliana, Nicotiana tabacum, Robinia pseudoacacia, Populus euphratica, Populus tremuloides, Oryza sativa Japonica Group, Physcomitrium patens [Rao 2015, Li 2015a, Li 2015b, Lavhale 2018]
- 4CL2 (isozyme); Physcomitrium patens, Ruta graveolens [Silber 2008, Endler 2008]
- 4CL3 (isoform); Pinus taeda, Populus tomentosa, Arabidopsis thaliana, Oryza sativa Japonica Group, Robinia pseudoacacia, Physcomitrium patens [Chen 2014, Rao 2015, Li 2015a, Zang 2019, Lavhale 2018]
- 4CL3 (isozyme); Physcomitrium patens [Silber 2008]
- 4CL4 (isoform); Populus tomentosa, Arabidopsis thaliana, Oryza sativa Japonica Group [Rao 2015, Li 2015a, Lavhale 2018]
- 4CL4 (isozyme); Physcomitrium patens [Silber 2008]
- 4CL5 (isoform); Populus tomentosa, Populus euphratica, Oryza sativa Japonica Group [Rao 2015, Lavhale 2018]
- 4CL7 (isoform); Peucedanum praeruptorum [Liu 2017]
- 4CL9 (isoform); Populus euphratica [Lavhale 2018]
- AMP dependent 4CL like protein; Arabidopsis thaliana [Lavhale 2018]
- AMPd4CLlp (isoform); Arabidopsis thaliana [Lavhale 2018]
- Ar4CL; Agastache rugosa [Rastogi 2013]
- At4CL1; Arabidopsis thaliana [Wang 2019]
- caffeoyl-CoA ligase; Acetobacterium woodii [Hess 2011]
- caffeoyl-CoA synthetase; Acetobacterium woodii [Hess 2011]
- caffeoyl-coenzyme A synthetase; Acetobacterium woodii [Hess 2011]
- CarB; Acetobacterium woodii [Hess 2011]
- coumarate:CoA ligase; Arabidopsis thaliana [Martinez-Cuesta 2005]
- Hc4CL; Hibiscus cannabinus [Chowdhury 2013]
- LJ4CL1; Lonicera japonica [Yuan 2014]
- OB4CL_ctg4; Ocimum basilicum [Rastogi 2013]
- OS4CL; Ocimum tenuiflorum [Rastogi 2013]
- Os4Cl1; Oryza sativa [Sun 2013, Gui 2011]
- Os4Cl2; Oryza sativa [Sun 2013, Gui 2011]
- Os4Cl3; Oryza sativa [Sun 2013, Gui 2011]
- Os4Cl4; Oryza sativa [Sun 2013, Gui 2011]
- Os4Cl5; Oryza sativa [Sun 2013, Gui 2011]
- p-coumaroyl-CoA ligase; Cocos nucifera [Chakraborty 2008]
- Pc4CL2; Petroselinum crispum [Lee 2016]
- Pl4CL1; Pueraria montana var. lobata [Li 2014]
- Pl4CL2; Pueraria montana var. lobata [Li 2014]
- Sa4CL1; Sorbus aucuparia [Gaid 2011]
- Sa4CL2; Sorbus aucuparia [Gaid 2011]
- Sa4CL3; Sorbus aucuparia [Gaid 2011]
- type I 4CL; Solanum lycopersicum [Alberstein 2012]

References:
[Meng 1997] Meng, H.; Campbell, W.H. Facile enzymic synthesis of caffeoyl CoA (1997), Phytochemistry, 44, 605-608.
[Lee 1995] Lee, D.; Ellard, M.; Wanner, L.A.; Davis, K.R.; Douglas, C.J. The Arabidopsis thaliana 4-coumarate: CoA ligase (4CL) gene: stress and developmentally regulated expression and nucleotide sequence of its cDNA (1995), Plant Mol. Biol., 28, 871-884.
[Lindl 1973] Lindl, T.; Kreuzaler, F.; Hahlbrock, K. Synthesis of p-coumaryl coenzyme A with a partially purified p-coumarate:CoA ligase from cell suspension cultures of soybean (Glycine max) (1973), Biochim. Biophys. Acta, 302, 457-464.
[Gross 1974] Gross, G.G.; Zenk, M.H. Isolation and properties of hydroxycinnamate:CoA ligase from lignifying tissues of Forsythia (1974), Eur. J. Biochem., 42, 453-459.
[Knobloch 1975] Knobloch, K.H.; Hahlbrock, K. Isoenzymes of p-coumarate:CoA ligase from cell suspension cultures of Glycine max (1975), Eur. J. Biochem., 52, 311-320.
[Vance 1975] Vance, C.P.; Nambudiri, A.M.D.; Wat, C.K.; Towers, G.H.N. Isolation and properties of hydroxycinnamate:CoA ligase from Polyporus hispidus (1975), Phytochemistry, 14, 967-969.
[Knobloch 1977] Knobloch, K.H.; Hahlbrock, K. 4-Coumarate:CoA ligase from cell suspension cultures of Petroselinum hortense Hoffm. (1977), Arch. Biochem. Biophys., 184, 237-248.
[Douglas 1987] Douglas, C.; Hoffmann, H.; Schulz, W.; Hahlbrock, K. Structure and elicitor or u.v.light -stimulated expression of two 4-coumarate:CoA ligase genes in parsley (1987), EMBO J., 6, 1189-1195.
[Lindermayr 2002] Lindermayr, C.; Mollers, B.; Fliegmann, J.; Uhlmann, A.; Lottspeich, F.; Meimberg, H.; Ebel, J. Divergent members of a soybean (Glycine max L.) 4-coumarate:coenzyme A ligase gene family (2002), Eur. J. Biochem., 269, 1304-1315.
[Stuible 2000] Stuible, H.; Buttner, D.; Ehlting, J.; Hahlbrock, K.; Kombrink, E. Mutational analysis of 4-coumarate:CoA ligase identifies functionally important amino acids and verifies its close relationship to other adenylate-forming enzymes (2000), FEBS Lett., 467, 117-122.
[Lindermayr 2003] Lindermayr, C.; Fliegmann, J.; Ebel, J. Deletion of a single amino acid residue from different 4-coumarate:CoA ligases from soybean results in the generation of new substrate specificities (2003), J. Biol. Chem., 278, 2781-2786.
[Ehlting 2001] Ehlting, J.; Shin, J.J.; Douglas, C.J. Identification of 4-coumarate:coenzyme A ligase (4CL) substrate recognition domains (2001), Plant J., 27, 455-465.
[Allina 1998] Allina, S.M.; Pri-Hadash, A.; Theilmann, D.A.; Ellis, B.E.; Douglas, C.J. 4-Coumarate:coenzyme A ligase in hybrid poplar. Properties of native enzymes, cDNA cloning, and analysis of recombinant enzymes (1998), Plant Physiol., 116, 743-754.
[Harding 2002] Harding, S.A.; Leshkevich, J.; Chiang, V.L.; Tsai, C.J. Differential substrate inhibition couples kinetically distinct 4-coumarate: coenzyme A ligases with spatially distinct metabolic roles in quaking aspen (2002), Plant Physiol., 128, 428-438.
[Pietrowska-Borek 2003] Pietrowska-Borek, M.; Stuible, H.P.; Kombrink, E.; Guranowski, A. 4-Coumarate:coenzyme A ligase has the catalytic capacity to synthesize and reuse various (di)adenosine polyphosphates (2003), Plant Physiol., 131, 1401-1410.
[Schneider 2003] Schneider, K.; Hovel, K.; Witzel, K.; Hamberger, B.; Schomburg, D.; Kombrink, E.; Stuible, H.P. The substrate specificity-determining amino acid code of 4-coumarate:CoA ligase (2003), Proc. Natl. Acad. Sci. USA, 100, 8601-8606.
[Jiang 2005] Jiang, H.; Wood, K.V.; Morgan, J.A. Metabolic engineering of the phenylpropanoid pathway in Saccharomyces cerevisiae (2005), Appl. Environ. Microbiol., 71, 2962-2969.
[Hamada 2004] Hamada, K.; Nishida, T.; Yamauchi, K.; Fukushima, K.; Kondo, R.; Tsutsumi, Y. 4-Coumarate:coenzyme A ligase in black locust (Robinia pseudoacacia) catalyses the conversion of sinapate to sinapoyl-CoA (2004), J. Plant Res., 117, 303-310.
[Martinez-Cuesta 2005] Martinez-Cuesta, M.C.; Gasson, M.J.; Narbad, A. Heterologous expression of the plant coumarate: CoA ligase in Lactococcus lactis (2005), Lett. Appl. Microbiol., 40, 44-49.
[Beekwilder 2006] Beekwilder, J.; Wolswinkel, R.; Jonker, H.; Hall, R.; de Vos, C.H.; Bovy, A. Production of resveratrol in recombinant microorganisms (2006), Appl. Environ. Microbiol., 72, 5670-5672.
[Soltani 2006a] Soltani, B.M.; Ehlting, J.; Douglas, C.J. Genetic analysis and epigenetic silencing of At4CL1 and At4CL2 expression in transgenic Arabidopsis (2006), Biotechnol. J., 1, 1124-1136.
[Lee 2007] Lee, Y.; Jeon, Y.; Lee, J.S.; Kim, B.; Lee, C.H.; Ahn, J. Enzymatic synthesis of phenolic CoAs using 4-coumarate:coenzyme A ligase (4CL) from rice (2007), Bull. Korean Chem. Soc., 28, 365-366.
[Chen 2006] Chen, J.Y.; Wen, P.F.; Kong, W.F.; Pan, Q.H.; Wan, S.B.; Huang, W.D. Changes and subcellular localizations of the enzymes involved in phenylpropanoid metabolism during grape berry development (2006), J. Plant Physiol., 163, 115-127.
[Chemler 2007] Chemler, J.A.; Yan, Y.; Leonard, E.; Koffas, M.A. Combinatorial mutasynthesis of flavonoid analogues from acrylic acids in microorganisms (2007), Org. Lett., 9, 1855-1858.
[Yun 2006] Yun, M.S.; Chen, W.; Deng, F.; Kiyokawa, T.; Mametsuka, K.; Yogo, Y. An in vitro screening assay to discover novel inhibitors of 4-coumarate:CoA ligase (2006), Pest Manag. Sci., 62, 1065-1071.
[Yun 2007] Yun, M.S.; Chen, W.; Deng, F.; Yogo, Y. Propanil and swep inhibit 4-coumarate:CoA ligase activity in vitro (2007), Pest Manag. Sci., 63, 815-820.
[Sanchez 2006] Sanchez, J.P.; Ullman, C.; Moore, M.; Choo, Y.; Chua, N. Regulation of Arabidopsis thaliana 4-coumarate:coenzyme-A ligase-1 expression by artificial zinc finger chimeras (2006), Plant Biotechnol. J., 4, 103-114.
[Soltani 2006b] Soltani, B.M.; Ehlting, J.; Hamberger, B.; Douglas, C.J. Multiple cis-regulatory elements regulate distinct and complex patterns of developmental and wound-induced expression of Arabidopsis thaliana 4CL gene family members (2006), Planta, 224, 1239-1240.
[Chakraborty 2008] Chakraborty, M.; Karun, A.; Mitra, A. Accumulation of phenylpropanoid derivatives in chitosan-induced cell suspension culture of Cocos nucifera (2008), J. Plant Physiol., 166, 63-71.
[Khatab 2008] Khatab, I.A.; Ishiyama, H.; Inomata, N.; Wang, X.; Szmidt, A.E. Phylogeography of Eurasian Larix species inferred from nucleotide variation in two nuclear genes (2008), Genes Genet. Syst., 83, 55-66.
[Kienow 2008] Kienow, L.; Schneider, K.; Bartsch, M.; Stuible, H.P.; Weng, H.; Miersch, O.; Wasternack, C.; Kombrink, E. Jasmonates meet fatty acids: functional analysis of a new acyl-coenzyme A synthetase family from Arabidopsis thaliana (2008), J. Exp. Bot., 59, 403-419.
[Katsuyama 2008] Katsuyama, Y.; Matsuzawa, M.; Funa, N.; Horinouchi, S. Production of curcuminoids by Escherichia coli carrying an artificial biosynthesis pathway (2008), Microbiology, 154, 2620-2628.
[Silber 2008] Silber, M.V.; Meimberg, H.; Ebel, J. Identification of a 4-coumarate:CoA ligase gene family in the moss, Physcomitrella patens (2008), Phytochemistry, 69, 2449-2456.
[Endler 2008] Endler, A.; Martens, S.; Wellmann, F.; Matern, U. Unusually divergent 4-coumarate:CoA-ligases from Ruta graveolens L (2008), Plant Mol. Biol., 67, 335-346.
[Wagner 2009] Wagner, A.; Donaldson, L.; Kim, H.; Phillips, L.; Flint, H.; Steward, D.; Torr, K.; Koch, G.; Schmitt, U.; Ralph, J. Lignin manipulations in the coniferous gymnosperm Pinus radiata (2009), Plant Physiol., 149, 370-383.
[Shan 2008] Shan, L.L.; Li, X.; Wang, P.; Cai, C.; Zhang, B.; Sun, C.D.; Zhang, W.S.; Xu, C.J.; Ferguson, I.; Chen, K.S. Characterization of cDNAs associated with lignification and their expression profiles in loquat fruit with different lignin accumulation (2008), Planta, 227, 1243-1254.
[Kang 2009] Kang, K.; Park, M.; Park, S.; Kim, Y.S.; Lee, S.; Lee, S.G.; Back, K. Production of plant-specific tyramine derivatives by dual expression of tyramine N-hydroxycinnamoyltransferase and 4-coumarate:coenzyme A ligase in Escherichia coli (2009), Biotechnol. Lett., 31, 1469-1475.
[Rani 2009] Rani, A.; Singh, K.; Sood, P.; Kumar, S.; Ahuja, P. p-Coumarate: CoA ligase as a key gene in the yield of catechins in tea [Camellia sinensis (L.) O. Kuntze] (2009), Funct. Integr. Genomics, 9, 271-275.
[Cao 2010] Cao, S.; Hu, Z.; Zheng, Y.; Lu, B. Effect of BTH on anthocyanin content and activities of related enzymes in Strawberry after harvest (2010), J. Agric. Food Chem., 58, 5801-5805.
[Sun 2013] Sun, H.; Li, Y.; Feng, S.; Zou, W.; Guo, K.; Fan, C.; Si, S.; Peng, L. Analysis of five rice 4-coumarate:coenzyme A ligase enzyme activity and stress response for potential roles in lignin and flavonoid biosynthesis in rice (2013), Biochem. Biophys. Res. Commun., 430, 1151-1156.
[Li 2014] Li, Z.; Li, C.; Li, J.; Zhang, Y. Molecular cloning and functional characterization of two divergent 4-coumarate: coenzyme a ligases from Kudzu (Pueraria lobata) (2014), Biol. Pharm. Bull., 37, 113-122.
[Yuan 2014] Yuan, Y.; Yu, S.; Yu, J.; Zhan, Z.; Li, M.; Liu, G.; Wang, X.; Huang, L. Predicting the function of 4-coumarate:CoA Ligase (LJ4CL1) in Lonicera japonica (2014), Int. J. Mol. Sci., 15, 2386-2399.
[Gaid 2011] Gaid, M.M.; Scharnhop, H.; Ramadan, H.; Beuerle, T.; Beerhues, L. 4-Coumarate:CoA ligase family members from elicitor-treated Sorbus aucuparia cell cultures (2011), J. Plant Physiol., 168, 944-951.
[Rastogi 2013] Rastogi, S.; Kumar, R.; Chanotiya, C.S.; Shanker, K.; Gupta, M.M.; Nagegowda, D.A.; Shasany, A.K. 4-coumarate: CoA ligase partitions metabolites for eugenol biosynthesis (2013), Plant Cell Physiol., 54, 1238-1252.
[Alberstein 2012] Alberstein, M.; Eisenstein, M.; Abeliovich, H. Removing allosteric feedback inhibition of tomato 4-coumarate:CoA ligase by directed evolution (2012), Plant J., 69, 57-69.
[Chowdhury 2013] Chowdhury, M.; Choi, B.; Cho, B.; Kim, J.; Park, S.; Natarajan, S.; Lim, H.; Bae, H. Regulation of 4CL, encoding 4-coumarate: coenzyme a ligase, expression in kenaf under diverse stress conditions (2013), Plant OMICS, 6, 254-262.
[Gui 2011] Gui, J.; Shen, J.; Li, L. Functional characterization of evolutionarily divergent 4-coumarate:coenzyme a ligases in rice (2011), Plant Physiol., 157, 574-586.
[Hess 2011] Hess, V.; Vitt, S.; Müller, V. A caffeyl-coenzyme A synthetase initiates caffeate activation prior to caffeate reduction in the acetogenic bacterium Acetobacterium woodii (2011), J. Bacteriol., 193, 971-978.
[Wen 2015] Wen, S.; Wang, Y.; Luo, J.; Xia, Q.; Fan, Q.; Li, S.; Wang, Z. Cloning and tissue expression of 4-coumarate coenzyme A ligase gene in Angelica sinensis (2015), China J. Chin. Mater. Med., 40, 4824-4829 .
[Liu 2017] Liu, T.; Yao, R.; Zhao, Y.; Xu, S.; Huang, C.; Luo, J.; Kong, L. Cloning, functional characterization and site-directed mutagenesis of 4-coumarate coenzyme A ligase (4CL) involved in coumarin biosynthesis in Peucedanum praeruptorum Dunn (2017), Front. Plant Sci., 8, 4-4 .
[Kovalitskaya 2016] Kovalitskaya, Y.; Dayanova, L.; Azarova, A.; Shestibratov, K. RNA interference-mediated down-regulation of 4-coumarate coenzyme A ligase in Populus tremula alters lignification and plant growth (2016), Int. J. Environ. Sci. Educ., 11, 12259-12271 .
[Guo 2017] Guo, H.; Yang, Y.; Xue, F.; Zhang, H.; Huang, T.; Liu, W.; Liu, H.; Zhang, F.; Yang, M.; Liu, C.; Lu, H.; Zhang, Y.; Ma, L. Effect of flexible linker length on the activity of fusion protein 4-coumaroyl-CoA ligase-stilbene synthase (2017), Mol. Biosyst., 13, 598-606 .
[Kim 2014] Kim, Y.S.; Kim, Y.B.; Kim, Y.; Lee, M.Y.; Park, S.U. Overexpression of cinnamate 4-hydroxylase and 4-coumaroyl CoA ligase prompted flavone accumulation in Scutellaria baicalensis hairy roots (2014), Nat. Prod. Commun., 9, 803-807 .
[Gao 2015] Gao, S.; Yu, H.N.; Xu, R.X.; Cheng, A.X.; Lou, H.X. Cloning and functional characterization of a 4-coumarate CoA ligase from liverwort Plagiochasma appendiculatum (2015), Phytochemistry, 111, 48-58 .
[Chen 2014] Chen, H.Y.; Babst, B.A.; Nyamdari, B.; Hu, H.; Sykes, R.; Davis, M.F.; Harding, S.A.; Tsai, C.J. Ectopic expression of a loblolly pine class II 4-coumarate CoA ligase alters soluble phenylpropanoid metabolism but not lignin biosynthesis in Populus (2014), Plant Cell Physiol., 55, 1669-1678 .
[Rao 2015] Rao, G.; Pan, X.; Xu, F.; Zhang, Y.; Cao, S.; Jiang, X.; Lu, H. Divergent and overlapping function of five 4-coumarate/coenzyme A ligases from Populus tomentosa (2015), Plant Mol. Biol. Rep., 33, 841-854 .
[Li 2015a] Li, Y.; Kim, J.I.; Pysh, L.; Chapple, C. Four isoforms of Arabidopsis 4-coumarate CoA ligase have overlapping yet distinct roles in phenylpropanoid metabolism (2015), Plant Physiol., 169, 2409-2421 .
[Li 2015b] Li, Z.; Nair, S.K. Structural basis for specificity and flexibility in a plant 4-coumarate CoA ligase (2015), Structure, 23, 2032-2042 .
[Wang 2019] Wang, C.; Zheng, P.; Chen, P. Construction of synthetic pathways for raspberry ketone production in engineered Escherichia coli (2019), Appl. Microbiol. Biotechnol., 103, 3715-3725 .
[Lee 2016] Lee, D.; Lloyd, N.; Pretorius, I.; Borneman, A. Heterologous production of raspberry ketone in the wine yeast Saccharomyces cerevisiae via pathway engineering and synthetic enzyme fusion (2016), Microb. Cell Fact., 15, 49 .
[Mori 2021] Mori, T.; Wanibuchi, K.; Morita, H.; Abe, I. amide bond formation using 4-coumarate CoA ligase from Arabidopsis thaliana (2021), Chem. Pharm. Bull., 69, 717-720.
[Zang 2019] Zang, Y.; Zha, J.; Wu, X.; Zheng, Z.; Ouyang, J.; Koffas, M.A.G. In vitro naringenin biosynthesis from p-coumaric acid using recombinant enzymes (2019), J. Agric. Food Chem., 67, 13430-13436.
[Lavhale 2018] Lavhale, S.G.; Kalunke, R.M.; Giri, A.P. Structural, functional and evolutionary diversity of 4-coumarate-CoA ligase in plants (2018), Planta, 248, 1063-1078.